CARTPT
Organism: Homo sapiens
Identifier: Q16568
Protein name: Cocaine- and amphetamine-regulated transcript protein

Regulation collected from pathway and interaction resources:
- CREB1 (Cyclic AMP-responsive element-binding protein 1) induces transcription of CARTPT [ExTRI, GEREDB, NTNU.Curated; PMID 12117553, 16146347, 19046951, 19258027, 20451507]
- REST (RE1-silencing transcription factor) represses transcription of CARTPT [DoRothEA-A, ENCODE-proximal, ExTRI, HOCOMOCO, JASPAR, NTNU.Curated, PAZAR, SIGNOR, TRRUST, DoRothEA confidence A; PMID 18485095, 23086924]
- Small molecules without a cited paper, each acts on CARTPT: 5743 [CancerDrugsDB]

Intercellular roles and location: ecm, extracellular, intracellular, ligand, secreted